A drug

[Properties]
  Formula: C6436H9968N1732O2006S40
  Exact mass: 144896.0057
  Mol weight: 144985.09
  Type: Peptide Monoclonal antibody
  Sequence: (Heavy chain) QVQLQQWGAG LLKPSETLSL ACTVYGGSFS GYYWNWIRQP PGKGLEWIGE INHSGSTSYN PSLKSRVTIS VDTSKNQFSL KLSSVTAADT AVYYCARVLY NWNVDSWGQG TLVTVSSAST KGPSVFPLAP SSKSTSGGTA ALGCLVKDYF PEPVTVSWNS GALTSGVHTF PAVLQSSGLY SLSSVVTVPS SSLGTQTYIC NVNHKPSNTK VDKRVEPKSC DKTHTCPPCP APELLGGPSV FLFPPKPKDT LMISRTPEVT CVVVDVSHED PEVKFNWYVD GVEVHNAKTK PREEQYNSTY RVVSVLTVLH QDWLNGKEYK CKVSNKALPA PIEKTISKAK GQPREPQVYT LPPSREEMTK NQVSLTCLVK GFYPSDIAVE WESNGQPENN YKTTPPVLDS DGSFFLYSKL TVDKSRWQQG NVFSCSVMHE ALHNHYTQKS LSLSPGK (Light chain) DIQMTQSPSS LSASVGDRVT ITCRASQDIR NDVGWYQQKP GKAPKRLIYA ASRLQSGVPS RFSGSGSGTE FTLTISSLQP EDFATYYCLQ HNSYPRTFGQ GTKVEIKRTV AAPSVFIFPP SDEQLKSGTA SVVCLLNNFY PREAKVQWKV DNALQSGNSQ ESVTEQDSKD STYSLSSTLT LSKADYEKHK VYACEVTHQG LSSPVTKSFN RGEC (Disulfide bridge: H22-H95, H144-H200, H220-L214, H226-H'226, H229-H'229, H261-H321, H367-H425, H'22-H'95, H'144-H'200, H'220-L'214, H'261-H'321, H'367-H'425, L23-L88, L134-L194, L'23-L'88, L'134-L'194)

[Efficacy]
  Antineoplastic, Immune checkpoint inhibitor

[Targets]
  B7H4 (VTCN1)

[Pathways of the targets]
  Cell adhesion molecules (hsa04514)

The drug described above: Puxitatug (USAN/INN)
KEGG drug D12926

[Classification]
  Target-based classification of drugs > Cell surface molecules and ligands > Other cell surface molecules > Immune checkpoints > B7H4 (VTCN1)

[Cross-references]
  CAS: 2760250-47-1
  PubChem: 497621339
